Reaction: 2-Hydroxyhexa-2,4-dienoate + H2O = H(+) + (S)-4-hydroxy-2-oxohexanoate
Mass and charge balanced.

The same reaction in each source database:
- SABIO-RK: H2O + 2-Hydroxyhexa-2,4-dienoate = 4-Hydroxy-2-oxohexanoate

Names: 2-oxopent-4-enoate hydratase
EC numbers: 4.2.1.80 (2-oxopent-4-enoate hydratase)
Source identifiers: SABIO-RK 12958
MetaNetX MNXR195534
